Drug: Sibrafiban (USAN/INN)
KEGG drug D05834

## Properties
- Formula: C20H28N4O6
- Exact mass: 420.2009
- Mol weight: 420.46

## Efficacy
- Antithrombotic, Platelet aggregation inhibitor, Glycoprotein IIb/IIIa receptor antagonist

## Targets
- ITGA2B/ITGB3

## Pathways of the targets
- Platelet activation (hsa04611)
- Hematopoietic cell lineage (hsa04640)

## Class
- Blood modifier agent
- DG01811  Fibrinogen receptor antagonist

## Classification
- Drug groups > Blood modifier agent > DG01811  Fibrinogen receptor antagonist
- Target-based classification of drugs > Cell surface molecules and ligands > Cell adhesion molecules: other families > Integrins > ITGA2B/ITGB3

## Comment
- Fibrinogen receptor antagonist

## Cross-references
- CAS: 172927-65-0
- PubChem: 47207495
- LigandBox: D05834
